# IL12RB2
Organism: Homo sapiens
Protein name: Interleukin-12 receptor subunit beta-2

Ligands in cell-cell communication lists:
1. IL12A (Interleukin-12 subunit alpha): listed by Baccin 2019 (via LIANA), CellCall (via LIANA), CellTalkDB, ConnectomeDB2025, Guide to Pharmacology (via LIANA), HPMR (via LIANA), LRdb, NicheNet v1, NicheNet v2, OmniPath ligrecextra, Pavlicev 2017, Qiao 2014, Ramilowski 2015, connectomeDB2020, iTALK; secreted ligand; literature supported; stimulation; cytokine; PMID 943050, 22306691, 8943050, 11086056
2. IL12B (Interleukin-12 subunit beta): listed by Baccin 2019 (via LIANA), CellCall (via LIANA), CellTalkDB, ConnectomeDB2025, Guide to Pharmacology (via LIANA), HPMR (via LIANA), LRdb, NicheNet v1, NicheNet v2, OmniPath ligrecextra, Pavlicev 2017, Qiao 2014, Ramilowski 2015, connectomeDB2020, iTALK; secreted ligand; literature supported; stimulation; cytokine; PMID 11086056, 11940489, 9498755, 8943050
3. IL23A (Interleukin-23 subunit alpha): listed by CellCall (via LIANA), CellTalkDB, LIANA consensus, LRdb, NicheNet v2, OmniPath ligrecextra; PMID 32196115
4. EBI3 (Interleukin-27 subunit beta): listed by NicheNet v1; predicted
5. IL1B (Interleukin-1 beta): listed by NicheNet v2